SBML model, repository KevinJChen/cellcollective: Colitis-associated colon cancer

Publication: PMID 26446703

This model looks at the development of colitis-associated colon cancer in order investigate the mechanism behind inflammation-associated tumorigenesis. Dynamic simulations reveal that P53, MDM2, and AKT may constitute a core network responsible for the malignant transformation of colon epithelial cells in a pro-tumor inflammatory environment. This model can aid in furthering mechanistic studies on colitis-associated colon cancer in addition to identifying novel cancer therapies.

Compartments: extracellular; cytosol

Species
- APC: symbol S_3; in extracellular; fixed. adenomatous polyposis coli UniProt ID: P25054 Gene Name: APC Gene ID: 324 To represent premalignant IECs, APC should be set to "on" since premalignant IECs constantly express APC to supress β-catenin signaling.
- NFKB: symbol S_1; in cytosol; initial 0; levels 0-1. Gene ID: 4790/4791/5970 UniProt ID: P19838/Q00653/Q04206 nuclear factor of kappa light polypeptide gene enhancer in B-cells 1 (p105) / nuclear factor of kappa light polypeptide gene enhancer in B-cells 2 (p49/p100) / v-rel reticuloendotheliosis viral oncogene homolog A, nuclear factor of kappa light polypeptide gene enhancer in B-cells 3, p65 (avian) Gene Name: NFKB1/NFKB2/RELA
- P21: symbol S_2; in cytosol; initial 0; levels 0-1. cyclin-dependent kinase inhibitor 1A (p21, Cip1) Gene Name: CDKN1A UniProt ID: P38936 Gene ID: 1026
- AKT: symbol S_4; in cytosol; initial 0; levels 0-1. Gene ID: 207/208 v-akt murine thymoma viral oncogene homolog 1 / v-akt murine thymoma viral oncogene homolog 2 Gene Name: AKT1/AKT2 UniProt ID: P31749
- PGE2: symbol S_5; in cytosol; initial 0; levels 0-1. prostaglandin E2
- RAF: symbol S_6; in cytosol; initial 0; levels 0-1. v-raf-1 murine leukemia viral oncogene homolog 1 Gene Name: RAF1 UniProt ID: P04049 Gene ID: 5894
- Apoptosis: symbol S_7; in cytosol; initial 0; levels 0-1. This node represents programmed cell death, also known as apoptosis.
- DC: symbol S_8; in cytosol; initial 0; levels 0-1. dendritic cells
- JAK: symbol S_9; in cytosol; initial 0; levels 0-1. Janus kinase 2 Gene Name: JAK2 UniProt ID: O60674 Gene ID: 3717
- TGFB: symbol S_10; in cytosol; initial 0; levels 0-1. transforming growth factor, beta 1 / transforming growth factor, beta 2 Gene Name: TGFB1/TGFB2 UniProt ID: P01137 Gene ID: 7040/7042
- CFLIP: symbol S_11; in cytosol; initial 0; levels 0-1. CASP8 and FADD-like apoptosis regulator Gene Name: CFLAR UniProt ID: O15519 Gene ID: 8837
- Proliferation: symbol S_12; in cytosol; initial 0; levels 0-1. This node represents rapid cellular division.
- MAC: symbol S_13; in cytosol; initial 0; levels 0-1. macrophages
- IL12: symbol S_14; in cytosol; initial 0; levels 0-1. interleukin 12A Gene Name: IL12A UniProt ID: P29460 Gene ID: 3592
- IL6: symbol S_15; in cytosol; initial 0; levels 0-1. Gene Name: IL6 interleukin 6 (interferon, beta 2) UniProt ID: P05231 Gene ID: 3569
- ATM: symbol S_16; in cytosol; initial 0; levels 0-1. ataxia telangiectasia mutated Gene Name: ATM UniProt ID: Q13315 Gene ID: 472
- CASP3: symbol S_17; in cytosol; initial 0; levels 0-1. caspase 3, apoptosis-related cysteine peptidase Gene Name: CASP3 UniProt ID: P42574 Gene ID: 836
- TH2: symbol S_18; in cytosol; initial 0; levels 0-1. type 2 T helper cells
- MEK: symbol S_19; in cytosol; initial 0; levels 0-1. mitogen-activated protein kinase kinase 1 / mitogen-activated protein kinase kinase 2 (also known as MEK1 and MEK2) Gene Name: MAP2K1/MAP2K2 UniProt ID: Q02750/P36507 Gene ID: 5604/5605
- GP130: symbol S_20; in cytosol; initial 0; levels 0-1. interleukin 6 signal transducer (gp130, oncostatin M receptor) Gene Name: IL6ST UniProt ID: P40189 Gene ID: 3572
- BAX: symbol S_21; in cytosol; initial 0; levels 0-1. BCL2-associated X protein Gene Name: BAX UniProt ID: Q07812 Gene ID: 581
- RAS: symbol S_22; in cytosol; initial 0; levels 0-1. v-Ki-ras2 Kirsten rat sarcoma viral oncogene homolog / v-Ha-ras Harvey rat sarcoma viral oncogene homolog Gene Name: KRAS/HRAS UniProt ID: P01116/P01112 Gene ID: 3845/3265
- STAT3: symbol S_23; in cytosol; initial 0; levels 0-1. signal transducer and activator of transcription 3 (acute-phase response factor) Gene Name: STAT3 UniProt ID: P40763 Gene ID: 6774
- CTL: symbol S_24; in cytosol; initial 0; levels 0-1. CD8+ cytotoxtic lymphocyte
- JUN: symbol S_25; in cytosol; initial 0; levels 0-1. jun proto-oncogene Gene Name: JUN UniProt ID: P05412 Gene ID: 3725
- TH1: symbol S_26; in cytosol; initial 0; levels 0-1. type 1 T helper cells
- BCL2: symbol S_27; in cytosol; initial 0; levels 0-1. B-cell CLL/lymphoma 2 Gene Name: BCL2 UniProt ID: P10415 Gene ID: 596
- ROS: symbol S_28; in cytosol; initial 0; levels 0-1. reactive oxygen species
- IAP: symbol S_29; in cytosol; initial 0; levels 0-1. Gene ID: 331/330/329 X-linked inhibitor of apoptosis / baculoviral IAP repeat containing 3 / baculoviral IAP repeat containing 2 Gene Name: XIAP/BIRC3/BIRC2 UniProt ID: P98170/Q13489/Q13490
- CCL2: symbol S_30; in cytosol; initial 0; levels 0-1. chemokine (C-C motif) ligand 2 Gene Name: CCL2 UniProt: P13500 Gene ID: 6347
- CASP9: symbol S_31; in cytosol; initial 0; levels 0-1. caspase 9, apoptosis-related cysteine peptidase Gene Name: CASP9 UniProt ID: P55211 Gene ID: 842
- TNFR: symbol S_32; in cytosol; initial 0; levels 0-1. tumor necrosis factor receptor superfamily, member 1A Gene Name: TNFRSF1A UniProt ID: P19438 Gene ID: 7132
- SOD: symbol S_33; in cytosol; initial 0; levels 0-1. superoxide dismutase 1, soluble / superoxide dismutase 2, mitochondrial (also known as Cu/ZN-SOD and Mn-SOD) Gene Name: SOD1/SOD2 UniProt ID: P00441/ P04179 Gene ID: 6647/6648
- PP2A: symbol S_34; in cytosol; initial 0; levels 0-1. protein phosphatase 2, catalytic subunit, alpha isoform / protein phosphatase 2, catalytic subunit, beta isozyme Gene Name: PPP2CA/PPP2CB UniProt ID: P67775/ P62714 Gene ID: 5515/5516
- JNK: symbol S_35; in cytosol; initial 0; levels 0-1. mitogen-activated protein kinase 8 Gene Name: MAPK8 UniProt ID: P45983 Gene ID: 5599
- CYTC: symbol S_36; in cytosol; initial 0; levels 0-1. cytochrome c, somatic Gene Name: CYCS UniProt ID: P99999 Gene ID: 54205
- TREG: symbol S_37; in cytosol; initial 0; levels 0-1. regulatory T cells
- PTEN: symbol S_38; in cytosol; initial 0; levels 0-1. phosphatase and tensin homolog Gene Name: PTEN UniProt ID: P60484 Gene ID: 5728
- ERK: symbol S_39; in cytosol; initial 0; levels 0-1. mitogen-activated protein kinase 1/ mitogen-activated protein kinase 3 (also known as ERK1 and ERK2) Gene Name: MAPK1/MAPK3 UniProt ID: P28482/P27361 ID: 5594/5595
- P53: symbol S_40; in cytosol; initial 0; levels 0-1. tumor protein p53 Gene Name: TP53 UniProt ID: P04637 Gene ID: 7157
- IL4: symbol S_41; in cytosol; initial 0; levels 0-1. Gene Name: IL4 interleukin 4 UniProt ID: P24394 Gene ID: 3565
- CYCLIND1: symbol S_42; in cytosol; initial 0; levels 0-1. cyclin D1 Gene Name: CCND1 UniProt ID: P24385 Gene ID: 595
- CASP8: symbol S_43; in cytosol; initial 0; levels 0-1. caspase 8, apoptosis-related cysteine peptidase Gene Name: CASP8 UniProt ID: Q14790 Gene ID: 841
- SOCS: symbol S_44; in cytosol; initial 0; levels 0-1. suppressor of cytokine signaling 1 Gene Name: SOCS1 UniProt ID: O15524 Gene ID: 8651
- MDM2: symbol S_45; in cytosol; initial 0; levels 0-1. Mdm2, p53 E3 ubiquitin protein ligase homolog (mouse) Gene Name: MDM2 UniProt ID: Q00987 Gene ID: 4193
- PI3K: symbol S_46; in cytosol; initial 0; levels 0-1. phosphoinositide-3-kinase, catalytic, alpha polypeptide / phosphoinositide-3-kinase, catalytic, beta polypeptide Gene Name: PIK3CA/PIK3CB UniProt ID: P42336/ P42338 Gene ID: 5290/5291
- SPHK1: symbol S_47; in cytosol; initial 0; levels 0-1. sphingosine kinase 1 Gene Name: SPHK1 UiProt ID: Q9NYA1
- IKK: symbol S_48; in cytosol; initial 0; levels 0-1. conserved helix–loop–helix ubiquitous kinase / inhibitor of kappa light polypeptide gene enhancer in B-cells, kinase beta (also known as IKK-alpha and IKK-beta) Gene Name: CHUK/IKBKB UniProt ID: O15111/ O14920 Gene ID: 1147/3551
- IL10: symbol S_49; in cytosol; initial 0; levels 0-1. interleukin 10 Gene Name: IL10 UniProt ID: P22301 Gene ID: 3586
- EP2: symbol S_50; in cytosol; initial 0; levels 0-1. prostaglandin E receptor 2 (subtype EP2), 53kDa Gene Name: PTGER2 UniProt ID: P43116 Gene ID: 5732
- SMASE: symbol S_51; in cytosol; initial 0; levels 0-1. sphingomyelin phosphodiesterase 1, acid lysosomal / sphingomyelin phosphodiesterase 2, neutral membrane (neutral sphingomyelinase) / sphingomyelin phosphodiesterase 4, neutral membrane (neutral sphingomyelinase-3) Gene Name: SMPD1/SMPD2/SMPD4 UniProt ID: P17405/ O60906/Q9NXE4 Gene ID: 6609/6610/55627
- TGFR: symbol S_52; in cytosol; initial 0; levels 0-1. transforming growth factor, beta receptor II (70/80kDa) Gene Name: TGFBR2 UniProt ID: P37173 Gene ID: 7048
- SMAD: symbol S_53; in cytosol; initial 0; levels 0-1. SMAD family member 2/3/4 Gene Name: SMAD2/SMAD3/SMAD4 UniProt ID: Q15796/P84022/Q13485 Gene ID: 4087
- FAS: symbol S_54; in cytosol; initial 0; levels 0-1. Fas (TNF receptor superfamily, member 6) Gene Name: FAS UniProt ID: P25445
- CERAMIDE: symbol S_55; in cytosol; initial 0; levels 0-1. ceramide
- TNFA: symbol S_56; in cytosol; initial 0; levels 0-1. tumor necrosis factor Gene Name: TNF UniProt ID: P01375 Gene ID: 7124
- FADD : symbol S_57; in cytosol; initial 0; levels 0-1. Fas (TNFRSF6)-associated via death domain Gene Name: FADD UniProt ID: Q13158 Gene ID: 8772
- TBID: symbol S_58; in cytosol; initial 0; levels 0-1. Truncated BH3 interacting domain death agonist Gene Name: BID UniProt ID: P55957 Gene ID: 637
- SMAC: symbol S_59; in cytosol; initial 0; levels 0-1. diablo, IAP-binding mitochondrial protein Gene Name: DIABLO UniProt ID: Q9NR28 Gene ID: 56616
- SMAD7: symbol S_60; in cytosol; initial 0; levels 0-1. SMAD family member 7 Gene Name: SMAD7 UniProt ID: O15105 Gene ID: 4092
- FOS: symbol S_61; in cytosol; initial 0; levels 0-1. FBJ murine osteosarcoma viral oncogene homolog Gene Name: FOS UniProt ID: P01100 Gene ID: 2353
- GSK3B: symbol S_62; in cytosol; initial 0; levels 0-1. glycogen synthase kinase 3 beta Gene Name: GSK3B UniProt ID: P49841
- BCATENIN: symbol S_63; in cytosol; initial 0; levels 0-1. beta-catenin Gene Name: CTNNB1 UniProt ID: P35222 Gene ID: 1499
- S1P: symbol S_64; in cytosol; initial 0; levels 0-1. Sphingosine-1-phosphate
- MOMP: symbol S_65; in cytosol; initial 0; levels 0-1. mitochondrial outer membrane permeabilization
- MEKK1: symbol S_66; in cytosol; initial 0; levels 0-1. mitogen-activated protein kinase kinase kinase 1, E3 ubiquitin protein ligase Gene Name: MAP3K1 UniProt ID: Q13233 Gene ID: 4214
- ASK1: symbol S_67; in cytosol; initial 0; levels 0-1. apoptosis signal-regulating kinase 1 (also known as mitogen-activated Gene Name: MAP3K5 UniProt ID: Q99683 Gene ID: 4217
- IKB: symbol S_68; in cytosol; initial 0; levels 0-1. Gene ID: 4792/4793 nuclear factor of kappa light polypeptide gene enhancer in B-cells inhibitor, alpha/beta Gene Name: NFKBIA/NFKBIB UniProt ID: P25963/Q15653
- IFNG: symbol S_69; in cytosol; initial 0; levels 0-1. interferon, gamma Gene Name: IFNG UniProt ID: P01579 Gene ID: 3458
- COX2: symbol S_70; in cytosol; initial 0; levels 0-1. prostaglandin-endoperoxide synthase 2 (prostaglandin G/H synthase and cyclooxygenase) Gene Name: PTGS2 UniProt ID: P35354 Gene ID: 5743

Logical rules
- NFKB: level 1 if not (S_68 = 1); otherwise 0
   inputs: IKB (inhibits)
   IKB inhibits NFKB.
- P21: level 1 if S_53 = 1 and not (S_17 = 1 or S_62 = 1) or S_40 = 1 and not (S_17 = 1 or S_62 = 1); otherwise 0
   inputs: SMAD (activates), GSK3B (inhibits), P53 (activates), CASP3 (inhibits)
   GSK3B inhibits P21. SMAD activates p21. CASP3 inhibits P21. P53 activates P21.
- AKT: level 1 if S_46 = 1 and not (S_34 = 1 or S_17 = 1); otherwise 0
   inputs: PP2A (inhibits), PI3K (activates), CASP3 (inhibits)
   CASP3 inhibits AKT. PP2A inactivates AKT. PI3K activates AKT.
- PGE2: level 1 if S_70 = 1; otherwise 0
   inputs: COX2 (activates)
   COC2 activates PGE2.
- RAF: level 1 if S_22 = 1 or S_55 = 1; otherwise 0
   inputs: CERAMIDE (activates), RAS (activates)
   CERAMIDE activates RAF. RAS activates RAF.
- Apoptosis: level 1 if S_17 = 1; otherwise 0
   inputs: CASP3 (activates)
   CASP3 activates apoptosis.
- DC: level 1 if S_30 = 1 and not (S_49 = 1) or S_56 = 1 and not (S_49 = 1); otherwise 0
   inputs: IL10 (inhibits), CCL2 (activates), TNFA (activates)
   TNFA activates DC. IL10 inhibits DC. CCL2 activates DC.
- JAK: level 1 if S_20 = 1 and not (S_44 = 1); otherwise 0
   inputs: GP130 (activates), SOCS (inhibits)
   GP130 activates JAK. SOCS inhibits JAK.
- TGFB: level 1 if S_37 = 1; otherwise 0
   inputs: TREG (activates)
   TGFB is secreted by TREG.
- CFLIP: level 1 if S_1 = 1; otherwise 0
   inputs: NFKB (activates)
   NFKB activates CFLIP.
- Proliferation: level 1 if S_42 = 1 and S_61 = 1 and not (S_17 = 1 or S_2 = 1); otherwise 0
   inputs: CYCLIND1 (activates), FOS (activates), P21 (inhibits), CASP3 (inhibits)
   CASP3 inhibits Proliferation. CYCLIND1 activates Proliferation. FOS activates Proliferation. P21 inhibits Proliferation.
- MAC: level 1 if S_69 = 1 and not (S_49 = 1) or S_30 = 1 and not (S_49 = 1); otherwise 0
   inputs: IFNG (activates), IL10 (inhibits), CCL2 (activates)
   IL10 inhibits MAC. IFNG activates MAC. CCL2 activates MAC.
- IL12: level 1 if S_8 = 1 or S_13 = 1; otherwise 0
   inputs: DC (activates), MAC (activates)
   MAC activates IL12. DC activatess IL12.
- IL6: level 1 if S_8 = 1 or S_1 = 1 or S_13 = 1; otherwise 0
   inputs: DC (activates), NFKB (activates), MAC (activates)
   IL6 is activated by MAC. IL6 is activated by NFKB. IL6 is activated by DC.
- ATM: level 1 if S_28 = 1; otherwise 0
   inputs: ROS (activates)
   ROS activates ATM.
- CASP3: level 1 if S_31 = 1 and not (S_29 = 1) or S_43 = 1 and not (S_29 = 1); otherwise 0
   inputs: IAP (inhibits), CASP8 (activates), CASP9 (activates)
   CASP8 activates CASP3. CASP9 activates CASP3. IAP inhibits CASP3.
- TH2: level 1 if S_41 = 1 and not (S_10 = 1 or S_69 = 1); otherwise 0
   inputs: IL4 (activates), TGFB (inhibits), IFNG (inhibits)
   TGFB inhibits TH2 cells. IL4 activates TH2 cells. TH2 cells are inhibited by IFNG.
- MEK: level 1 if S_6 = 1 or S_28 = 1; otherwise 0
   inputs: ROS (activates), RAF (activates)
   ROS activates MEK. RAS activates MEK.
- GP130: level 1 if S_15 = 1; otherwise 0
   inputs: IL6 (activates)
   IL6 activates GP130.
- BAX: level 1 if S_40 = 1 and S_34 = 1 and not (S_4 = 1) or S_58 = 1 and S_34 = 1 and not (S_4 = 1); otherwise 0
   inputs: PP2A (activates), AKT (inhibits), P53 (activates), TBID (activates)
   AKT inhibits BAX. PP2A activates BAX. P53 activates BAX. TBID activates BAX.
- RAS: level 1 if S_50 = 1 or S_20 = 1; otherwise 0
   inputs: GP130 (activates), EP2 (activates)
   GP130 activates RAS. EP2 activates RAS.
- STAT3: level 1 if S_9 = 1; otherwise 0
   inputs: JAK (activates)
   JAK actiavates STAT3.
- CTL: level 1 if S_69 = 1 and not (S_10 = 1); otherwise 0
   inputs: IFNG (activates), TGFB (inhibits)
   TGFB inhibits CTL. IFNG acivates CTL.
- JUN: level 1 if S_39 = 1 and S_35 = 1 and not (S_62 = 1) or S_63 = 1 and S_35 = 1 and not (S_62 = 1); otherwise 0
   inputs: GSK3B (inhibits), JNK (activates), ERK (activates), BCATENIN (activates)
   BCATENIN in conjunction with JNK activates JUN. GSK3B inhibits JUN. ERK in conjunction with JNK activates JUN.
- TH1: level 1 if S_14 = 1 and not (S_10 = 1 or S_41 = 1 or S_49 = 1) or S_69 = 1 and not (S_10 = 1 or S_41 = 1 or S_49 = 1); otherwise 0
   inputs: IL4 (inhibits), IFNG (activates), IL12 (activates), TGFB (inhibits), IL10 (inhibits)
   TH1 is inhibited by IL10 and IL4. TGFB inhibits TH1. IL12 activates TH1. IFNG activates TH1.
- BCL2: level 1 if S_1 = 1 and not (S_34 = 1 or S_40 = 1) or S_23 = 1 and not (S_34 = 1 or S_40 = 1); otherwise 0
   inputs: PP2A (inhibits), NFKB (activates), P53 (inhibits), STAT3 (activates)
   BCL2 inhibits P53. NFKB activates BCL2. PP2A inhibits BCL2. STAT3 activates BCL2.
- ROS: level 1 if S_32 = 1 and not (S_33 = 1); otherwise 0
   inputs: SOD (inhibits), TNFR (activates)
   SOD inhibits ROS production. TNFR activates ROS.
- IAP: level 1 if S_23 = 1 and not (S_59 = 1) or S_1 = 1 and not (S_59 = 1); otherwise 0
   inputs: NFKB (activates), SMAC (inhibits), STAT3 (activates)
   NFKB activates IAP. SMAC inhibits IAP. STAT3 activates IAP.
- CCL2: level 1 if S_1 = 1; otherwise 0
   inputs: NFKB (activates)
   NFKB activates CCL2.
- CASP9: level 1 if S_36 = 1 and not (S_2 = 1 or S_29 = 1); otherwise 0
   inputs: CYTC (activates), IAP (inhibits), P21 (inhibits)
   CYTC activates CASP9. P21 inhibits CASP9. IAP inhibits CASP9.
- TNFR: level 1 if S_56 = 1; otherwise 0
   inputs: TNFA (activates)
   TNFA activates TNFR.
- SOD: level 1 if S_1 = 1 or S_23 = 1; otherwise 0
   inputs: NFKB (activates), STAT3 (activates)
   STAT3 activates SOD. NFKB activates SOD.
- PP2A: level 1 if S_55 = 1 and not (S_4 = 1); otherwise 0
   inputs: CERAMIDE (activates), AKT (inhibits)
   AKt inhibits PP2A. CERAMIDE activates PP2A.
- JNK: level 1 if S_67 = 1 or S_66 = 1; otherwise 0
   inputs: ASK1 (activates), MEKK1 (activates)
   ASK1 activates JNK. MEKK1 activates JNK.
- CYTC: level 1 if S_65 = 1; otherwise 0
   inputs: MOMP (activates)
   MOMP activates CYTC.
- TREG: level 1 if S_49 = 1 and not (S_15 = 1) or S_8 = 1 and not (S_15 = 1); otherwise 0
   inputs: DC (activates), IL10 (activates), IL6 (inhibits)
   IL6 inhibits TREG. DC activates TREG. IL10 activates TREG.
- PTEN: level 1 if S_40 = 1 and not (S_25 = 1 or S_1 = 1); otherwise 0
   inputs: JUN (inhibits), NFKB (inhibits), P53 (activates)
   PTEN is positively regulated by P53 and negatively regulated by JUN and NFKB.
- ERK: level 1 if S_19 = 1; otherwise 0
   inputs: MEK (activates)
   MEK activates ERK.
- P53: level 1 if S_38 = 1 and not (S_45 = 1) or S_35 = 1 and not (S_45 = 1) or S_16 = 1 and not (S_45 = 1); otherwise 0
   inputs: ATM (activates), PTEN (activates), JNK (activates), MDM2 (inhibits)
   JNK activates P53. ATM activates P53. PTEN activates P53. MDM2 inhibits P53.
- IL4: level 1 if S_8 = 1 or S_18 = 1; otherwise 0
   inputs: DC (activates), TH2 (activates)
   DC activates IL4. TH2 activates IL4.
- CYCLIND1: level 1 if S_23 = 1 and not (S_62 = 1) or S_63 = 1 and not (S_62 = 1) or S_25 = 1 and not (S_62 = 1); otherwise 0
   inputs: JUN (activates), GSK3B (inhibits), BCATENIN (activates), STAT3 (activates)
   GSK3B inhibits CYCLIND1. STAT3 activates CYCLIND1. BCATENIN activates CYCLIND1. JUN activates CYCLIND1.
- CASP8: level 1 if S_57 = 1 and not (S_11 = 1 or S_2 = 1); otherwise 0
   inputs: FADD  (activates), CFLIP (inhibits), P21 (inhibits)
   FADD activates CASP8. P21 inhibits CASP8. CLIP inhibits CASP8.
- SOCS: level 1 if S_23 = 1; otherwise 0
   inputs: STAT3 (activates)
   STAT3 activates SOCS.
- MDM2: level 1 if S_40 = 1 and S_4 = 1 and not (S_62 = 1 or S_16 = 1); otherwise 0
   inputs: GSK3B (inhibits), ATM (inhibits), AKT (activates), P53 (activates)
   GSK3B inhibits MDM2. P53 in conjunction with AKT activates MDM2. ATM inhibits MDM2.
- PI3K: level 1 if S_22 = 1 and not (S_38 = 1) or S_50 = 1 and not (S_38 = 1); otherwise 0
   inputs: RAS (activates), PTEN (inhibits), EP2 (activates)
   PTEN inhibits PI3K. EP2 activates PI3K. RAS activates PI3K.
- SPHK1: level 1 if S_32 = 1 or S_39 = 1; otherwise 0
   inputs: ERK (activates), TNFR (activates)
   TNFR and ERK activate SPHK1.
- IKK: level 1 if S_4 = 1 or S_32 = 1 and S_64 = 1; otherwise 0
   inputs: AKT (activates), S1P (activates), TNFR (activates)
   TNFR in conjunction with SIP activates IKK. AKT activates IKK.
- IL10: level 1 if S_37 = 1 or S_18 = 1; otherwise 0
   inputs: TREG (activates), TH2 (activates)
   TREG activates IL10. TH2 aactivates IL10.
- EP2: level 1 if S_5 = 1; otherwise 0
   inputs: PGE2 (activates)
   PGE2 activates EP2.
- SMASE: level 1 if S_40 = 1 or S_57 = 1; otherwise 0
   inputs: FADD  (activates), P53 (activates)
   FADD activates SMASE. P53 activates SMASE.
- TGFR: level 1 if S_10 = 1 and not (S_60 = 1); otherwise 0
   inputs: TGFB (activates), SMAD7 (inhibits)
   TGFB activates TGFR. SMAD7 inhibits TGFR.
- SMAD: level 1 if S_52 = 1 and not (S_25 = 1); otherwise 0
   inputs: JUN (inhibits), TGFR (activates)
   JUN inhibits SMAD. TGFR activates SMAD.
- FAS: level 1 if S_24 = 1; otherwise 0
   inputs: CTL (activates)
   CTL activates FAS.
- CERAMIDE: level 1 if S_51 = 1 and not (S_47 = 1); otherwise 0
   inputs: SMASE (activates), SPHK1 (inhibits)
   SMASE activates CERAMIDE. SPHK1 inhibits CERAMIDE.
- TNFA: level 1 if S_13 = 1; otherwise 0
   inputs: MAC (activates)
   TNFA activates macrophages.
- FADD : level 1 if S_54 = 1 or S_32 = 1; otherwise 0
   inputs: FAS (activates), TNFR (activates)
   TNFR activates FADD. FAS activates FADD.
- TBID: level 1 if S_43 = 1 and not (S_27 = 1); otherwise 0
   inputs: BCL2 (inhibits), CASP8 (activates)
   CASP8 activates TBID. BCL2 inhibits TBID.
- SMAC: level 1 if S_65 = 1; otherwise 0
   inputs: MOMP (activates)
   MOMP activates SMAC.
- SMAD7: level 1 if S_53 = 1 or S_1 = 1; otherwise 0
   inputs: SMAD (activates), NFKB (activates)
   SMAD activates SMAD7. NFKB activates SMAD7.
- FOS: level 1 if S_39 = 1; otherwise 0
   inputs: ERK (activates)
   ERK activates FOS.
- GSK3B: level 1 if not (S_4 = 1 or S_50 = 1); otherwise 0
   inputs: AKT (inhibits), EP2 (inhibits)
   EP2 inhibits GSK3B. AKT inhibits GSK3B.
- BCATENIN: level 1 if not (S_3 = 1 and S_62 = 1); otherwise 0
   inputs: GSK3B (activates), APC (inhibits)
   APC with GSK3B inhibits BCATENIN.
- S1P: level 1 if S_47 = 1; otherwise 0
   inputs: SPHK1 (activates)
   SPHK1 activates S1P.
- MOMP: level 1 if S_55 = 1 and not (S_27 = 1) or S_58 = 1 and not (S_27 = 1) or S_21 = 1 and not (S_27 = 1); otherwise 0
   inputs: CERAMIDE (activates), BCL2 (inhibits), TBID (activates), BAX (activates)
   CERAMIDE activates MOMP. BAX activates MOMP. TBID activates MOMP. BCL2 inhibits MOMP.
- MEKK1: level 1 if S_52 = 1 or S_32 = 1 or S_55 = 1; otherwise 0
   inputs: CERAMIDE (activates), TGFR (activates), TNFR (activates)
   CERAMIDE activates MEKK1. TGFR activates MEKK1. TNFR activates MEKK1.
- ASK1: level 1 if S_28 = 1 and not (S_2 = 1); otherwise 0
   inputs: ROS (activates), P21 (inhibits)
   P21 inhibits ASK1. ROS activates ASK1.
- IKB: level 1 if not (S_48 = 1); otherwise 0
   inputs: IKK (inhibits)
   IKK inhibits IKB.
- IFNG: level 1 if S_24 = 1 or S_26 = 1; otherwise 0
   inputs: CTL (activates), TH1 (activates)
   CTL activates IFNG. TH1 activates IFNG.
- COX2: level 1 if S_32 = 1 and S_64 = 1; otherwise 0
   inputs: S1P (activates), TNFR (activates)
   TNFR in conjunction with S1P activates COX2.